MONOMER-12958 (cpd27461) in ModelSEED biochemistry

Synonyms: an IPNV protease VP4

MetaCyc MONOMER-12958

Formed in:
- MONOMER-12955 <=> MONOMER-12956 + MONOMER-12957 + MONOMER-12958 (rxn18086, EC 3.4.21.115)
- H2O + MONOMER-12955 <=> MONOMER-12956 + MONOMER-12957 + MONOMER-12958 (rxn46174, EC 3.4.21.115)